Category: Vasospasm, Intracranial
Organism: Homo sapiens
Source: DisGeNet, disease

Members (5):
1. PLAT, S100A1, S100A4, S100A6, S100B